Organism: Borreliella burgdorferi (strain ZS7) (Borrelia burgdorferi)

Sub-pathway: glycine from L-serine
Step 1 of 1: Serine hydroxymethyltransferase, gene glyA (BbuZS7_0615), UniProt B7J2G3, EC 2.1.2.1
  (6R)-5,10-methylene-5,6,7,8-tetrahydrofolate + glycine + H2O = (6S)-5,6,7,8-tetrahydrofolate + L-serine [RHEA:15481]
  Cofactors: pyridoxal 5'-phosphate
  Location: Cytoplasm
  Evidence for the pathway: by sequence model

Pathway: glycine biosynthesis (amino-acid biosynthesis) in Borreliella burgdorferi (strain ZS7) (Borrelia burgdorferi).
